ModelSEED model template for human. Each reaction is followed by the functional roles that bring it into a model.

L-Glutamate <=> D-Glutamate (rxn00193; conditional)
  requires: Glutamate racemase (EC 5.1.1.3)
H2O + O2 + D-Glutamate <=> NH3 + 2-Oxoglutarate + H2O2 (rxn00210; conditional)
L-Glutamine <=> D-Glutamine (rxn00417; conditional)
H2O + D-Glutamine <=> NH3 + D-Glutamate (rxn01153; conditional)
D-Glutamate <=> H2O + 5-Oxo-D-proline (rxn01157; conditional)
ATP + D-Glutamate + UDP-N-acetylmuramoyl-L-alanine => ADP + Phosphate + H+ + UDP-N-acetylmuramoyl-L-alanyl-D-glutamate (rxn02008; conditional)
  requires: UDP-N-acetylmuramoylalanine--D-glutamate ligase (EC 6.3.2.9)

Name of this pathway: D-Glutamine and D-glutamate metabolism